TYMS (Homo sapiens): relations recorded in PhosphoSitePlus

TYMS has its phosphorylation controlled by CSNK2A1 [PMID 20199796, 20430630]; CSNK2A2 [PMID 20199796, 20430630].